snx3 (ZFIN:ZDB-GENE-030131-921)
Organism: Danio rerio
Type: Gene Ontology causal activity model

Annotated activities:
- snx3 acts causally upstream of or within hemoglobin biosynthetic process [mutant phenotype: PMID 23416069]
- snx3 acts causally upstream of or within erythrocyte differentiation [mutant phenotype: PMID 23416069]